Regulator: FZD2
Type: protein
Organism: Homo sapiens
Identifier: Q14332
Protein name: Frizzled-2

Targets:
- FZD2 up-regulates the activity of SETDB1/NLK/CHD7 (complex). PMID 21952300
- FZD2 down-regulates CEBPA (indirect). PMID 10937998
- FZD2 down-regulates PPARG (indirect). PMID 10937998
- FZD2 up-regulates the activity of DVL1 by binding. PMID 23151663
- FZD2 up-regulates the activity of DVL2 by binding. PMID 23151663
- FZD2 up-regulates the activity of DVL3 by binding. PMID 23151663
- FZD2 up-regulates the activity of LRP5 by binding. PMID 25902418
- FZD2 up-regulates the activity of LRP6 by binding. PMID 18077588